MIBiG BGC0002903: Las-6

Organism: Streptacidiphilus melanogenes  (NCBI taxon 411235)
Biosynthetic class: ribosomal, RiPP (RiPP type Lasso peptide; peptidases TR49_RS24040; precursor peptide TR49_RS43040, core GGWGTVPDWFFNMKW)
Locus: NZ_BBPP01000024.1, positions 100666-103394. Evidence linking the locus to the compound: Heterologous expression [doi:10.1038/s41467-022-33890-w]
Annotation: completeness complete, quality medium, entry pending.

Compounds
- Las-6: C90H114N20O20S, 1824.8000 Da; class Macrocyclic; moieties Macrolactam to form Lasso peptide fold; structure evidence: Mass spectrometry [doi:10.1038/s41467-022-33890-w]

Genes, in cluster order
- TR49_RS24040 (WP_042385006.1): protease. predicted role: biosynthetic; domains PF13471
- TR49_RS24045 (WP_042385008.1): lasso peptide biosynthesis PqqD family chaperone. predicted role: biosynthetic, additional; domains Stand_Alone_Lasso_RRE, Lasso_Fused_RRE, PF05402
- TR49_RS24050 (WP_042385011.1): lasso peptide isopeptide bond-forming cyclase. predicted role: biosynthetic; domains Asn_synthase
- TR49_RS43040 (WP_236653506.1): precursor

References: doi:10.1038/s41467-022-33890-w